DTTP biosynthesis in Nitrobacter hamburgensis (strain DSM 10229 / NCIMB 13809 / X14)

Class: Pyrimidine metabolism

Member: Thymidylate synthase, gene thyA (Nham_2730), UniProt Q1QJT8, EC 2.1.1.45
  dUMP + (6R)-5,10-methylene-5,6,7,8-tetrahydrofolate = 7,8-dihydrofolate + dTMP [RHEA:12104]
  Location: Cytoplasm
  Evidence for the pathway: by sequence model
